A KEGG organism pathway
Organism: Homo sapiens (human) (Eukaryotes > Animals > Mammals > Primates)

[Reaction sequence 1]
Step 1: trans,trans-Farnesyl diphosphate => Presqualene diphosphate. 2 trans,trans-Farnesyl diphosphate <=> Diphosphate + Presqualene diphosphate (R00702, EC 2.5.1.21). Catalysed by farnesyl-diphosphate farnesyltransferase: FDFT1 (2222).
Step 2: Presqualene diphosphate => Squalene. Presqualene diphosphate + NADPH + H+ <=> Diphosphate + Squalene + NADP+ (R02872, EC 2.5.1.21). Catalysed by farnesyl-diphosphate farnesyltransferase: FDFT1.
Step 3: Squalene => (S)-2,3-Epoxysqualene. Squalene + Oxygen + [Reduced NADPH---hemoprotein reductase] <=> (S)-2,3-Epoxysqualene + [Oxidized NADPH---hemoprotein reductase] + H2O (R02874, EC 1.14.14.17). Catalysed by squalene monooxygenase: SQLE (6713).
Step 4: (S)-2,3-Epoxysqualene <=> Lanosterol (R03199, EC 5.4.99.7). Catalysed by lanosterol synthase: LSS (4047).
Step 5: Lanosterol => 4,4-Dimethyl-5alpha-cholesta-8,14,24-trien-3beta-ol. Lanosterol + 3 [Reduced NADPH---hemoprotein reductase] + 3 Oxygen <=> 4,4-Dimethyl-5alpha-cholesta-8,14,24-trien-3beta-ol + Formate + 3 [Oxidized NADPH---hemoprotein reductase] + 4 H2O (R05640, EC 1.14.14.154). Catalysed by sterol 14alpha-demethylase: CYP51A1 (1595).
Step 6: 4,4-Dimethyl-5alpha-cholesta-8,14,24-trien-3beta-ol => 14-Demethyllanosterol. 14-Demethyllanosterol + NADP+ <=> 4,4-Dimethyl-5alpha-cholesta-8,14,24-trien-3beta-ol + NADPH + H+ (R05639, EC 1.3.1.70). Catalysed by Delta14-sterol reductase: TM7SF2 (7108); Delta14-sterol reductase (lamin-B receptor): LBR (3930).
Step 7: 14-Demethyllanosterol => 4alpha-Methylzymosterol-4-carboxylate. 14-Demethyllanosterol + 6 Ferrocytochrome b5 + 3 Oxygen + 6 H+ <=> 4alpha-Methylzymosterol-4-carboxylate + 6 Ferricytochrome b5 + 4 H2O (R07509, EC 1.14.18.9). Catalysed by methylsterol monooxygenase: MSMO1 (6307).
Step 8: 4alpha-Methylzymosterol-4-carboxylate => 3-Keto-4-methylzymosterol. 4alpha-Methylzymosterol-4-carboxylate + NADP+ <=> 3-Keto-4-methylzymosterol + NADPH + H+ + CO2 (R07494, EC 1.1.1.170). Catalysed by sterol-4alpha-carboxylate 3-dehydrogenase (decarboxylating): NSDHL (50814).
Step 9: 3-Keto-4-methylzymosterol => 4alpha-Methylzymosterol. 3-Keto-4-methylzymosterol + NADPH + H+ <=> 4alpha-Methylzymosterol + NADP+ (R07495, EC 1.1.1.270). Catalysed by 17beta-estradiol 17-dehydrogenase / 3beta-hydroxysteroid 3-dehydrogenase: HSD17B7 (51478).
Step 10: 4alpha-Methylzymosterol => 4alpha-Carboxy-5alpha-cholesta-8,24-dien-3beta-ol. 4alpha-Methylzymosterol + 6 Ferrocytochrome b5 + 3 Oxygen + 6 H+ <=> 4alpha-Carboxy-5alpha-cholesta-8,24-dien-3beta-ol + 6 Ferricytochrome b5 + 4 H2O (R12403, EC 1.14.18.9). Catalysed by methylsterol monooxygenase: MSMO1.
Step 11: 4alpha-Carboxy-5alpha-cholesta-8,24-dien-3beta-ol => Zymosterone. 4alpha-Carboxy-5alpha-cholesta-8,24-dien-3beta-ol + NADP+ <=> Zymosterone + NADPH + H+ + CO2 (R12404, EC 1.1.1.170). Catalysed by sterol-4alpha-carboxylate 3-dehydrogenase (decarboxylating): NSDHL.
Step 12: Zymosterone => Zymosterol. Zymosterone + NADPH + H+ <=> Zymosterol + NADP+ (R12405, EC 1.1.1.270). Catalysed by 17beta-estradiol 17-dehydrogenase / 3beta-hydroxysteroid 3-dehydrogenase: HSD17B7.
Step 13: Zymosterol <=> 5alpha-Cholest-8-en-3beta-ol. Zymosterol + NADPH + H+ <=> 5alpha-Cholest-8-en-3beta-ol + NADP+ (R07498, EC 1.3.1.72). Catalysed by Delta24-sterol reductase: DHCR24 (1718).
Step 14: 5alpha-Cholest-8-en-3beta-ol => Lathosterol. Lathosterol <=> 5alpha-Cholest-8-en-3beta-ol (R03353, EC 5.3.3.5). Catalysed by cholestenol Delta-isomerase: EBP (10682).
Step 15: Lathosterol => 7-Dehydrocholesterol. Lathosterol + 2 Ferrocytochrome b5 + Oxygen + 2 H+ <=> 7-Dehydrocholesterol + 2 Ferricytochrome b5 + 2 H2O (R07215, EC 1.14.19.20). Catalysed by Delta7-sterol 5-desaturase: SC5D (6309).
Step 16: 7-Dehydrocholesterol => Cholesterol. Cholesterol + NAD+ <=> 7-Dehydrocholesterol + NADH + H+ (R01451, EC 1.3.1.21). Catalysed by 7-dehydrocholesterol reductase: DHCR7 (1717). Alternatively: Cholesterol + NADP+ <=> 7-Dehydrocholesterol + NADPH + H+ (R01456, EC 1.3.1.21). Catalysed by 7-dehydrocholesterol reductase: DHCR7.

[Reaction sequence 2]
Step 1: 7-Dehydrocholesterol => Vitamin D3. 7-Dehydrocholesterol + hn <=> Vitamin D3 (R03311). Non-enzymatic.
Step 2: Vitamin D3 => Calcidiol. Calcidiol + [Oxidized NADPH---hemoprotein reductase] + H2O <=> Vitamin D3 + [Reduced NADPH---hemoprotein reductase] + Oxygen (R03611, EC 1.14.14.24). Catalysed by vitamin D 25-hydroxylase: CYP2R1 (120227).
Step 3: Calcidiol => Calcitriol. Calcidiol + 2 Reduced adrenal ferredoxin + 2 H+ + Oxygen <=> Calcitriol + Oxidized adrenal ferredoxin + H2O (R03610, EC 1.14.15.18). Catalysed by calcidiol 1-monooxygenase (25-hydroxyvitamin D3 1alpha-hydroxylase): CYP27B1 (1594).

[Further reactions]
Obtusifoliol => 4alpha-Methyl-5alpha-ergosta-8,14,24(28)-trien-3beta-ol. Obtusifoliol + 3 [Reduced NADPH---hemoprotein reductase] + 3 Oxygen <=> 4alpha-Methyl-5alpha-ergosta-8,14,24(28)-trien-3beta-ol + Formate + 3 [Oxidized NADPH---hemoprotein reductase] + 4 H2O (R05731, EC 1.14.14.154). Catalysed by sterol 14alpha-demethylase: CYP51A1.
4alpha-Methyl-5alpha-ergosta-8,14,24(28)-trien-3beta-ol => 4alpha-Methylfecosterol. 4alpha-Methyl-5alpha-ergosta-8,14,24(28)-trien-3beta-ol + NADPH + H+ <=> 4alpha-Methylfecosterol + NADP+ (R07483, EC 1.3.1.70). Catalysed by Delta14-sterol reductase: TM7SF2.
4alpha-Methylfecosterol <=> 24-Methylenelophenol (R07484, EC 5.3.3.5). Catalysed by cholestenol Delta-isomerase: EBP.
Delta7-Avenasterol => 5-Dehydroavenasterol. Delta7-Avenasterol + 2 Ferrocytochrome b5 + Oxygen + 2 H+ <=> 5-Dehydroavenasterol + 2 Ferricytochrome b5 + 2 H2O (R07486, EC 1.14.19.20). Catalysed by Delta7-sterol 5-desaturase: SC5D.
5-Dehydroavenasterol <=> Isofucosterol (R07487, EC 1.3.1.21). Catalysed by 7-dehydrocholesterol reductase: DHCR7.
Isofucosterol => beta-Sitosterol. Isofucosterol + NADPH + H+ <=> beta-Sitosterol + NADP+ (R07488, EC 1.3.1.-). Catalysed by Delta24-sterol reductase: DHCR24.
Episterol => 5-Dehydroepisterol. Episterol + 2 Ferrocytochrome b5 + Oxygen + 2 H+ <=> 5-Dehydroepisterol + 2 Ferricytochrome b5 + 2 H2O (R07491, EC 1.14.19.20). Catalysed by Delta7-sterol 5-desaturase: SC5D.
5-Dehydroepisterol <=> 24-Methylenecholesterol (R07492, EC 1.3.1.21). Catalysed by 7-dehydrocholesterol reductase: DHCR7.
24-Methylenecholesterol => Campesterol. 24-Methylenecholesterol + NADPH + H+ <=> Campesterol + NADP+ (R07493, EC 1.3.1.-). Catalysed by Delta24-sterol reductase: DHCR24.
Episterol => 5,7,24(28)-Ergostatrienol. Episterol + 2 Ferrocytochrome b5 + Oxygen + 2 H+ <=> 5,7,24(28)-Ergostatrienol + 2 Ferricytochrome b5 + 2 H2O (R07505). Catalysed by Delta7-sterol 5-desaturase: SC5D.
24-Methylenecholesterol => 24-epi-Campesterol. 24-Methylenecholesterol + NADPH + H+ <=> 24-epi-Campesterol + NADP+ (R11096, EC 1.3.1.-). Catalysed by Delta24-sterol reductase: DHCR24.
Lanosterol <=> 24,25-Dihydrolanosterol. Lanosterol + NADPH + H+ <=> 24,25-Dihydrolanosterol + NADP+ (R03689, EC 1.3.1.72). Catalysed by Delta24-sterol reductase: DHCR24.
Lanosterol => 4,4-Dimethyl-5alpha-cholesta-8,14,24-trien-3beta-ol. Lanosterol + 6 Reduced ferredoxin + 6 H+ + 3 Oxygen <=> 4,4-Dimethyl-5alpha-cholesta-8,14,24-trien-3beta-ol + Formate + 6 Oxidized ferredoxin + 4 H2O (R12323, EC 1.14.15.36). Catalysed by sterol 14alpha-demethylase: CYP51A1.
14-Demethyllanosterol <=> 4,4-Dimethyl-5alpha-cholesta-8-en-3beta-ol. 14-Demethyllanosterol + NADPH + H+ <=> 4,4-Dimethyl-5alpha-cholesta-8-en-3beta-ol + NADP+ (R07499, EC 1.3.1.72). Catalysed by Delta24-sterol reductase: DHCR24.
Zymosterol <=> 5alpha-Cholesta-7,24-dien-3beta-ol (R04804, EC 5.3.3.5). Catalysed by cholestenol Delta-isomerase: EBP.
7-Dehydrodesmosterol <=> 7-Dehydrocholesterol. 7-Dehydrodesmosterol + NADPH + H+ <=> 7-Dehydrocholesterol + NADP+ (R07507, EC 1.3.1.72). Catalysed by Delta24-sterol reductase: DHCR24.
Lathosterol <=> 5alpha-Cholesta-7,24-dien-3beta-ol. Lathosterol + NADP+ <=> 5alpha-Cholesta-7,24-dien-3beta-ol + NADPH + H+ (R05703, EC 1.3.1.72). Catalysed by Delta24-sterol reductase: DHCR24.
Cholesterol <=> Desmosterol. Cholesterol + NADP+ <=> Desmosterol + H+ + NADPH (R01457, EC 1.3.1.72). Catalysed by Delta24-sterol reductase: DHCR24.
Cholesterol <=> Cholesterol ester. Acyl-CoA + Cholesterol <=> CoA + Cholesterol ester (R01461, EC 2.3.1.26). Catalysed by sterol O-acyltransferase: SOAT1 (6646), SOAT2 (8435).
Cholesterol ester => Cholesterol. Cholesterol ester + H2O <=> Cholesterol + Fatty acid (R01462, EC 3.1.1.13). Catalysed by lysosomal acid lipase/cholesteryl ester hydrolase: LIPA (3988); bile salt-stimulated lipase: CEL (1056).
Calcidiol => Secalciferol. Calcidiol + 2 Reduced adrenal ferredoxin + 2 H+ + Oxygen <=> Secalciferol + 2 Oxidized adrenal ferredoxin + H2O (R09516, EC 1.14.15.16). Catalysed by vitamin D3 24-hydroxylase: CYP24A1 (1591).
Calcitriol => Calcitetrol. Calcitriol + 2 Reduced adrenal ferredoxin + 2 H+ + Oxygen <=> Calcitetrol + 2 Oxidized adrenal ferredoxin + H2O (R09515, EC 1.14.15.16). Catalysed by vitamin D3 24-hydroxylase: CYP24A1.

[Compounds on the reference map, across all species]
Cholesterol; trans,trans-Farnesyl diphosphate; Squalene; (S)-2,3-Epoxysqualene; 7-Dehydrocholesterol; Lathosterol; Calcidiol; Calcitriol; Ergosterol; Lanosterol; beta-Sitosterol; Campesterol; Desmosterol; Cycloartenol; Obtusifoliol; Cycloeucalenol; Cholesterol ester; Presqualene diphosphate; 5alpha-Cholest-8-en-3beta-ol; Fecosterol; 4alpha-Methylzymosterol; 7-Dehydrodesmosterol; 14-Demethyllanosterol; 24,25-Dihydrolanosterol; Zymosterol; 5alpha-Cholesta-7,24-dien-3beta-ol; Ergosta-5,7,22,24(28)-tetraen-3beta-ol; Vitamin D2; Stigmasterol; Vitamin D3; Secalciferol; Brassicasterol; Isofucosterol; 24-Methylidenecycloartanol; 4,4-Dimethyl-5alpha-cholesta-8,14,24-trien-3beta-ol; 4alpha-Methyl-5alpha-ergosta-8,14,24(28)-trien-3beta-ol; 24-Methylenelophenol; 24-Ethylidenelophenol; 4alpha-Methylfecosterol; Episterol; 5,7,24(28)-Ergostatrienol; 5-Dehydroepisterol; 24-Methylenecholesterol; Delta7-Avenasterol; 5-Dehydroavenasterol; 4alpha-Methylzymosterol-4-carboxylate; 3-Keto-4-methylzymosterol; 4,4-Dimethyl-5alpha-cholesta-8-en-3beta-ol; Calcitetrol; 24-epi-Campesterol

This pathway is Steroid biosynthesis - Homo sapiens (human).
KEGG pathway hsa00100
Class: Metabolism > Lipid metabolism

[Modules complete in this genome]
Cholecalciferol biosynthesis (M00103)
Cholesterol biosynthesis, FPP => cholesterol (M00101)

[Diseases]
H00148
Lysosomal acid lipase deficiency
H00161
Smith-Lemli-Opitz syndrome
H00496
Congenital hemidysplasia with ichthyosiform nevus and limb defects (CHILD)
H00617
Desmosterolosis
H01143
Vitamin D-dependent rickets
H01194
X-linked chondrodysplasia punctata
H01281
Lathosterolosis
H01371
Hypercalcemia infantile

[Drugs]
D03012; Avasimibe (USAN/INN); D03734; Eldacimibe (USAN/INN); D03735; Lecimibide (USAN)

[References]
Koshiba K and Kamiya Y. [Atarasii Syokubutuhorumon no Kagaku] (In Japanese) Koudansya saientific:199-138 (2002)
Morikawa T et al. Cytochrome P450 CYP710A encodes the sterol C-22 desaturase in Arabidopsis and tomato. Plant Cell 18:1008-22 (2006)
Lange BM and Ghassemian M. Genome organization in Arabidopsis thaliana: a survey for genes involved in isoprenoid and chlorophyll metabolism. Plant Mol Biol 51:925-48 (2003)
